EC 3.1.1.7: acetylcholinesterase (BRENDA) (part 6 of 17)

Jennings, N.A.; Pezzementi, L.; Lawrence, A.L.; Watts, S.A. Acetylcholinesterase in the sea urchin Lytechinus variegatus: Characterization and developmental expression in larvae (2008), Comp. Biochem. Physiol. B, 149, 401-409.
Organisms: Lytechinus variegatus
Protein: sea urchins collected from St. Joseph Bay, Florida in May of 2006
Substrates and products: acetylthiocholine + H2O -> thiocholine + acetate; butyrylthiocholine + H2O -> thiocholine + butyrate
Inhibitors (-): BW284c51; dichlorvos (irreversible inhibition); ethopropazine; iso-ompa (very poor inhibitor); neostigmine (covalent, slow, and reversible inhibition); paraoxon (irreversible inhibition); physostigmine (covalent, slow, and reversible inhibition)
Ki: inhibition kinetcis; 0.000106 mM for physostigmine (pH 7.0, 22°C); 0.000718 mM for BW284c51 (pH 7.0, 22°C); 2.57 mM for ethopropazine (pH 7.0, 22°C); 30 mM for iso-ompa (pH 7.0, 22°C)
KM: kinetics; 0.036 mM for butyrylthiocholine; 0.308 mM for acetylthiocholine
Source tissue: larva (eight-arm F1 larvae)
Subunits: dimer (the enzyme exists in both dimeric and tetrameric globular forms); tetramer (the enzyme exists in both dimeric and tetrameric globular forms)
pH optimum: 7 (assay at)
Temperature optimum: 22 °C (assay at room temperature)
Names used: AChE

Caselli, F.; Gastaldi, L.; Gambi, N.; Fabbri, E. In vitro characterization of cholinesterases in the earthworm Eisenia andrei (2006), Comp. Biochem. Physiol. C, 143C, 416-421.
Organisms: Eisenia andrei
Substrates and products: acetylthiocholine iodide + H2O -> thiocholine iodide + acetate; butyrylthiocholine iodide + H2O -> thiocholine iodide + butyrate; propionylthiocholine iodide + H2O -> thiocholine iodide + propionate (preferred substrate)
Inhibitors (-): BW284c51 (specific inhibition of acetylthiocholinesterase activity); Carbaryl; eserine; no inhibition by iso-OMPA
IC50: 0.00000479 mM for Carbaryl (pH 7.4, 25°C, versus propionylthiocholine); 0.00000575 mM for Carbaryl (pH 7.4, 25°C, versus acetylthiocholine); 0.000012 mM for eserine (pH 7.4, 25°C, versus propionylthiocholine); 0.0000144 mM for eserine (pH 7.4, 25°C, versus acetylthiocholine)
KM: 0.142 mM for acetylthiocholine iodide (pH 7.4, 25°C); 0.183 mM for propionylthiocholine iodide (pH 7.4, 25°C)
Specific activity: 0.004 µmol/min/mg (substrate butyrylthiocholine iodide); 0.0425 µmol/min/mg (substrate acetylthiocholine iodide); 0.0498 µmol/min/mg (substrate propionylthiocholine iodide)
pH optimum: 7.4 (assay at)
Temperature optimum: 25 °C (assay at)
Names used: ChE; cholinesterase; cf. EC 3.1.1.8

BRENDA reference 679346
Organisms: Eisenia andrei
Substrates and products: acetylthiocholine + H2O -> thiocholine + acetate
Inhibitors (-): Carbaryl (i.e. Ziofil 5, a pesticide, in vivo and in vitro inhibition, 85% inhibition at 0.001 mM, clearing within 5 days, overview)
Ki: in vivo and in vitro inhibition kinetics of carbaryl, overview
Localisation: lysosomal membrane
pH optimum: 7.4 (assay at)
Temperature optimum: 25 °C (assay at)
Names used: AChE

Mohamed, M.A.; Abdel-Gawad, A.S.; Ghazy, A.E. Purification and characterization of an acetylcholinesterase from the infective juveniles of Heterorhabditis bacteriophora (2007), Comp. Biochem. Physiol. C, 146, 314-324.
Organisms: Heterorhabditis bacteriophora
Protein: eight different Egyptian strains EA2, EB6, EB7, EG7, EG8, EG9, EK1 and EK2, different isozymes, i.e. AChE1A, isozyme pattern
Substrates and products: acetylthiocholine iodide + H2O -> thiocholine iodide + acetate (preferred substrate); benzoylthiocholine iodide + H2O -> thiocholine iodide + benzoate (22.2% activity compared to acetylthiocholine); butyrylthiocholine iodide + H2O -> thiocholine iodide + butyrate (41.7% activity compared to acetylthiocholine); propionylthiocholine iodide + H2O -> thiocholine iodide + propionate (74.6% activity compared to acetylthiocholine)
Inhibitors (-): BW284c51 (isozyme AChE1A, complete competitive inhibition at 0.016 mM); eserine (isozyme AChE1A, complete competitive inhibition at 0.016 mM); no inhibition by iso-OMPA
Ki: 0.0045 mM for BW284c51 (pH 7.5, 37°C, isozyme AChE1A); 0.005 mM for eserine (pH 7.5, 37°C, isozyme AChE1A)
IC50: 0.003 mM for BW284c51 (pH 7.5, 37°C, isozyme AChE1A); 0.0035 mM for eserine (pH 7.5, 37°C, isozyme AChE1A)
KM: MIchaelis-Menten kinetics, activation energy of 9 kcal/mol; 0.27 mM for acetylthiocholine iodide (pH 7.5, 37°C, isozyme AChE1A); 0.42 mM for propionylthiocholine iodide (pH 7.5, 37°C, isozyme AChE1A); 0.59 mM for butyrylthiocholine iodide (pH 7.5, 37°C, isozyme AChE1A)
Specific activity: 34 µmol/min/mg (strain EG7); 44.2 µmol/min/mg (strain EB7); 59.1 µmol/min/mg (strain EA2); 59.9 µmol/min/mg (strain EK2 and EK1); 60.1 µmol/min/mg (strain EG8); 71.5 µmol/min/mg (strain EB6); 82.6 µmol/min/mg (strain EG9); 1378 µmol/min/mg (purified isozyme AChE1A from strain EG9)
Source tissue: juvenile (infective)
pH optimum: 7.5
Temperature optimum: 35 °C
Thermal stability: 50 °C (purified isozyme AChE1A, irreversible inactivation above); 60 °C (30 min, purified isozyme AChE1A, loss of 46% activity); 70 °C (30 min, purified isozyme AChE1A, loss of 63% activity); 80 °C (30 min, purified isozyme AChE1A, loss of 82% activity)
Purification: isozyme AChE1A from strain EG9, 17.5fold from infective juveniles, by ammonium sulfate fractionation, gel filtration, and anion exchange chromatography to homogeneity
Names used: AChE; AChE1A; ChE1A

Colletier, J.P.; Fournier, D.; Greenblatt, H.M.; Stojan, J.; Sussman, J.L.; Zaccai, G.; Silman, I.; Weik, M. Structural insights into substrate traffic and inhibition in acetylcholinesterase (2006), EMBO J., 25, 2746-2756.
Organisms: Tetronarce californica
Protein: ache (P04058)
Reaction and mechanism: acetylcholine + H2O = choline + acetate reaction mechanism, structure-function relationship analysis, binding structure and mechanism of substrate and product at both the peripheral and active sites, overview
Natural substrates and products: acetylcholine + H2O -> choline + acetate
Substrates and products: acetylcholine + H2O -> choline + acetate; acetylcholine + H2O substrate traffic in AChE involves at least two binding sites, the catalytic and peripheral anionic sites, which are allosterically related and involved in substrate inhibition, structure-function relationship analysis, overview; products: choline + acetate; acetylthiocholine iodide + H2O -> thiocholine iodide + acetate
Inhibitors (-): 4-oxo-N,N,N-trimethylpentanaminium iodide i.e. OTMA, a hydrolysable substrate analogue, binding structure analysis; Acetylcholine substrate inhibition due to choline exit being hindered by a substrate molecule bound at the peripheral site; acetylthiocholine interaction with Glu199 of ATCh, substrate inhibition due to choline exit being hindered by a substrate molecule bound at the peripheral site
Source tissue: commercial preparation
Variants: E199D site-directed mutagenesis, the substrate inhibition is abolished in the mutant enzyme
Subunits: More modelling of molecular surfaces of the active-site gorge in the native enzyme, overview
Temperature optimum: 25 assay at
Crystal structure: native enzyme by hanging-drop vapour diffusion method, 4°C, 11.5 mg/ml protein, mother liquor is 32% PEG 200 in 0.15 M MES, pH 5.8-6.2, soaking of crystals at 4°C in mother liquor at pH 6.0, containing either 0.5 mM OTMA for 24 h in 5 ml soaking solution, 20 mM TCh for 12 h in 5 ml soaking solution, 500 mM ATCh for 40 min in 1.5 ml soaking solution, or 20 mM ATCh for 12 h in 200 ml soaking solution, X-ray diffraction structure determination and anaylsis at 2.0-2.7 A resolution
Names used: AChE
pH Optimum: 7 assay at
Ki (mM): inhibition kinetics, data are fitted by multiple nonlinear regressions using a model that assumes two substrate-inhibition mechanisms, overview

Roy, R.; Chaudhuri, A.N. Differential acetylcholinesterase activity in rat cerebrum, cerebellum and hypothalamus (2006), Indian J. Exp. Biol., 44, 381-386.
Organisms: Rattus norvegicus
Protein: male Albino Charles Foster rats
Substrates and products: acetylthiocholine iodide + H2O -> thiocholine iodide + acetate
Inhibitors (-): Dimethoate (affects the Km of the enzyme)
KM: 2.65 mM for acetylthiocholine iodide (pH 8.0, purified enzyme from cerebrum); 4.32 mM for acetylthiocholine iodide (pH 8.0, purified enzyme from hypothalamus); 5.8 mM for acetylthiocholine iodide (pH 8.0, purified enzyme from cerebellum)
Source tissue: brain; cerebellum; cerebrum; hypothalamus
pH optimum: 8 (assay at)
Storage: 4°C, purified enzyme, 30 mM phosphate, pH 8.0, stable for years
Purification: native enzyme from cerebellum, cerebrum, and hypothalamus, by ammonium sulfate fractionation, gel filtration, and dialysis, to homogeneity
Names used: AChE

Rosales-Hernandez, M.C.; Mendieta-Wejebe, J.E.; Correa-Basurto, J.; Vazquez-Alcantara, J.I.; Terres-Rojas, E.; Trujillo-Ferrara, J. Catalytic activity of acetylcholinesterase immobilized on mesoporous molecular sieves (2007), Int. J. Biol. Macromol., 40, 444-448.
Organisms: Bos taurus
Substrates and products: acetylthiocholine + H2O -> thiocholine + acetate
Specific activity: 135.7 µmol/min/mg (enzyme immobilized on FSM-16); 187.7 µmol/min/mg (enzyme immobilized on MCM-41, which shows catalytic activity as well of 47.36 nmol/min/mg); 193.2 µmol/min/mg (free enzyme)
Source tissue: commercial preparation (from erythrocytes); erythrocyte
Variants: catalytic activity of acetylcholinesterase immobilized on mesoporous molecular sieves, efficiency of different materials, overview
Subunits: monomer or dimer (dependent on purification method)
Names used: AChE

Pezzementi, L.; Rowland, M.; Wolfe, M.; Tsigelny, I. Inactivation of an invertebrate acetylcholinesterase by sulfhydryl reagents: the roles of two cysteines in the catalytic gorge of the enzyme (2006), Invert. Neurosci., 6, 47-55.
Organisms: Tetronarce californica
Protein: ache (P04058) (isozyme ChE2)
Inhibitors (-): 5,5'-dithiobis(2-nitrobenzoic acid) (inactivation, the peripheral site ligand propidium accelerates inactivation in the wild type ChE2, but retards inactivation in the F312I mutant); binding structure of sulfhydryl reagents to AChE, overview; N-ethylmaleimide (inactivation)
Ki: inactivation by DTNB and NEM follows first-order kinetics
Variants: C310A (site-directed mutagenesis, the mutant shows altered sulfhydryl reagents binding and inactivation, overview); C310A/C466A (site-directed mutagenesis, the mutant shows altered sulfhydryl reagents binding and inactivation, overview); C310A/F312I (site-directed mutagenesis, the mutant shows altered sulfhydryl reagents binding and inactivation, overview); C466A (site-directed mutagenesis, the mutant shows altered sulfhydryl reagents binding and inactivation, overview)
pH optimum: 7 (assay at)
Temperature optimum: 22 °C (assay at)
Cloning: expression of wild-type and mutant enzymes in COS-7 cells
Names used: AChE; ChE2

Bourne, Y.; Radic, Z.; Sulzenbacher, G.; Kim, E.; Taylor, P.; Marchot, P. Substrate and product trafficking through the active center gorge of acetylcholinesterase analyzed by crystallography and equilibrium binding (2006), J. Biol. Chem., 281, 29256-29267.
Organisms: Mus musculus
Protein: Ache (P21836)
Natural substrates and products: acetylcholine + H2O -> choline + acetate
Substrates and products: acetylthiocholine + H2O -> thiocholine + acetate; butyrylthiocholine + H2O -> thiocholine + butyrate; substrate and product trafficking through the active center gorge of the enzyme analyzed by crystallography and equilibrium binding, binding structures, overview; succinyldicholine + H2O -> 2 choline + succinate
Inhibitors (-): 4-ketoamyltrimethylammonium (binding structure analysis); choline (product inhibition, binding structure analysis); m-(N,N,N-trimethylammonio)-trifluoroacetophenone (binding structure analysis); succinyldicholine (substrate inhibition, binding structure analysis)
Ki: 0.021 mM for succinyldicholine (pH 7.0, 22°C, recombinant wild-type enzyme); 0.023 mM for 4-ketoamyltrimethylammonium (pH 7.0, 22°C, recombinant wild-type enzyme); 1.4 mM for choline (pH 7.0, 22°C, recombinant wild-type enzyme)
KM: ligand binding kinetics, overview; 0.046 mM for acetylthiocholine (pH 7.0, 22°C, recombinant wild-type enzyme); 0.093 mM for butyrylthiocholine (pH 7.0, 22°C, recombinant wild-type enzyme)
Variants: S203A (site-directed mutagenesis of the catalytic site residue, inactive mutant)
pH optimum: 7 (assay at)
Temperature optimum: 22 °C (assay at)
Crystal structure: purified wild-type enzyme and mutant S203A in complex with substrates acetylcholine, acetylthiocholine, succinyldicholine, and butyrylthiocholine, and two nonhydrolyzable substrate analogues (m-N,N,N-trimethylammonio)-trifluoroacetophenone and 4-ketoamyltrimethylammonium, by hanging drop vapor diffusion at 4°C, using a protein-to-well solution ratio of 1:1, with well solution containing 2532% v/v P550MME or P600 in either 60-100 mM HEPES or sodium acetate, pH 6.5-pH 8.0, he TMTFA-mAChE complex is formed in solution using apo-mAChE at 5.0 mg/ml, and a 3-fold molar excess of the ligand over the enzyme, concentrated prior to crystallization, the other seven complexes are generated by crystal soaking, carried out at 4 °C in 0.02 ml sitting drops made of well solution supplemented with the 250 mM ligand and polyethylene glycol up to 35%, X-ray diffraction structure determination and anaylsis at 2.05-2.65 A resolution
Cloning: expression of soluble wild-type and mutant enzymes in HEK-293 cells
Purification: recombinant soluble wild-type and mutant enzymes from HEK-293 cells by by affinity chromatography with elution using either propidium diiodide or SCh dichloride, followed by dialysis
Names used: AChE

Gholivand, K.; Mojahed, F.; Salehi, M.; Naderi-Manesh, H.; Khajeh, K. Synthesis, characterization and inhibitory potency of two oxono and thiono analogues of phosphoramidate compounds on acetylcholinesterase (2006), J. Enzyme Inhib. Med. Chem., 21, 521-525.
Organisms: Homo sapiens
Substrates and products: acetylthiocholine + H2O -> thiocholine + acetate
Inhibitors (-): benzoyl phosphoramidic dichloride; N-benzoyl N',N'-(tert-butybenzyl) phosphoramidic chloride (26% reactivation of enzyme activity by pralidoxime, 4% by obidoxime); N-benzoyl N',N'-(tert-butybenzyl) thiophosphoramidic chloride (22% reactivation of enzyme activity by pralidoxime, 3% by obidoxime)
Ki: 0.0232 mM for N-benzoyl N',N'-(tert-butybenzyl) phosphoramidic chloride (pH 7.4, 25°C); 0.0442 mM for N-benzoyl N',N'-(tert-butybenzyl) thiophosphoramidic chloride (pH 7.4, 25°C)
IC50: 1.567 mM for N-benzoyl N',N'-(tert-butybenzyl) phosphoramidic chloride (pH 7.4, 25°C, purified enzyme); 2.34 mM for N-benzoyl N',N'-(tert-butybenzyl) phosphoramidic chloride (pH 7.4, 25°C, crude enzyme); 2.986 mM for N-benzoyl N',N'-(tert-butybenzyl) thiophosphoramidic chloride (pH 7.4, 25°C, purified enzyme); 4.64 mM for N-benzoyl N',N'-(tert-butybenzyl) thiophosphoramidic chloride (pH 7.4, 25°C, crude enzyme)
Source tissue: erythrocyte
pH optimum: 7.4 (assay at)
Temperature optimum: 25 °C (assay at)
Names used: AChE

Wang, Y.H.; Zhang, Z.K.; Yang, F.M.; Sun, Q.Y.; He, H.P.; Di, Y.T.; Mu, S.Z.; Lu, Y.; Chang, Y.; Zheng, Q.T.; Ding, M.; Dong, J.H.; Hao, X.J. Benzylphenethylamine alkaloids from Hosta plantaginea with inhibitory activity against tobacco mosaic virus and acetylcholinesterase (2007), J. Nat. Prod., 70, 1458-1461.
Organisms: Homo sapiens
Inhibitors (-): (+)-haemanthamine; 1-O-acetyllycorine; 10-O-methylhostasine (a benzylphenethylamine alkaloid from Hosta plantaginea); 11-hydroxygalantamine; 7-deoxy-trans-dihydronarciclasine; 8-demethoxy-10-O-methylhostasine (a benzylphenethylamine alkaloid from Hosta plantaginea); 8-demethoxyhostasine (benzylphenethylamine alkaloid from Hosta plantaginea); 9-O-demethyl-7-O-methyllycorenine (a benzylphenethylamine alkaloid from Hosta plantaginea); assoanine; epinorgalantamine; galantamine; hostasine (a benzylphenethylamine alkaloid from Hosta plantaginea); no inhibition by albomaculine, 7-deoxy-trans-dihydronarciclasine, and haemanthidine; norsanguinine; sanguinine; tacrine; ungeremine
IC50: 0.0001 mM for sanguinine; 0.00035 mM for ungeremine; 0.00096 mM for 1-O-acetyllycorine; 0.00107 mM for galantamine; 0.00143 mM for norsanguinine; 0.00161 mM for 11-hydroxygalantamine; 0.0018 mM for 7-deoxy-trans-dihydronarciclasine; 0.0023 mM for 8-demethoxy-10-O-methylhostasine; 0.00387 mM for assoanine; 0.009 mM for epinorgalantamine; 0.452 mM for (+)-haemanthamine
Names used: AChE

Groner, E.; Ashani, Y.; Schorer-Apelbaum, D.; Sterling, J.; Herzig, Y.; Weinstock, M. The kinetics of inhibition of human acetylcholinesterase and butyrylcholinesterase by two series of novel carbamates (2007), Mol. Pharmacol., 71, 1610-1617.
Organisms: Homo sapiens
Natural substrates and products: acetylcholine + H2O -> choline + acetate (the enzyme might be involved in slowing of neurodegeneration in Alzheimers and Parkinsons diseases, overview)
Substrates and products: acetylcholine + H2O -> choline + acetate; acetylthiocholine + H2O -> thiocholine + acetate
Inhibitors (-): N-methyl,N-alkyl carbamates (AChE inhibition is mainly determined by the size of the N-alkyl substituent and to a lesser extent by the nature of the leaving group, Ki was highest when the alkyl is methyl, hexyl, cyclohexyl, or an aromatic substituent and lowest when it is ethyl, ki depends on a delicate balance between the length of the residue and its degree of freedom of rotation, overview); rivastigmine
Ki: inhibition kinetics, recombinant enzyme, overview
KM: steady-state kinetics, recombinant enzyme, overview
Source tissue: brain
pH optimum: 8 (assay at)
Temperature optimum: 37 °C (assay at)
Names used: AChE

BRENDA reference 682110
Organisms: Rattus norvegicus
Protein: male Wistar rats
Inhibitors (-): Ethidium bromide; interferon-beta (mechanisms of action of IFN-b is through the inhibition of AChE activity, overview)
Localisation: synaptosome (from cerebral cortex)
Source tissue: brain; cerebellum; cerebral cortex; hippocampus; hypothalamus; brain tissue distribution of the enzyme, overview; pons; striatum
pH optimum: 7.5 (assay at)
Temperature optimum: 25 °C (assay at)
Names used: AChE

Pastorin, G.; Marchesan, S.; Hoebeke, J.; Da Ros, T.; Ehret-Sabatier, L.; Briand, J.P.; Prato, M.; Bianco, A. Design and activity of cationic fullerene derivatives as inhibitors of acetylcholinesterase (2006), Org. Biomol. Chem., 4, 2556-2562.
Organisms: Electrophorus electricus
Substrates and products: acetylthiocholine + H2O -> thiocholine + acetate; edrophonium chloride + H2O -> ?
Inhibitors (-): bis-N,N-dimethylfulleropyrrolidinium salts (inhibitory activity and mechanism of cationic fulleropyrrolidinium regioisomers, AChE docking parameters, molecular modleing, overview); edrophonium chloride
Ki: 0.0156-0.0314 mM for bis-N,N-dimethylfulleropyrrolidinium salts (pH 7.2); 0.054 mM for edrophonium chloride (pH 7.2)
KM: 0.0644-0.0809 mM for bis-N,N-dimethylfulleropyrrolidinium salts (pH 7.2); 0.0689 mM for edrophonium chloride (pH 7.2)
Source tissue: commercial preparation
pH optimum: 7.2 (assay at)
Names used: AChE

Jukic, M.; Politeo, O.; Maksimovic, M.; Milos, M.; Milos, M. In vitro acetylcholinesterase inhibitory properties of thymol, carvacrol and their derivatives thymoquinone and thymohydroquinone (2007), Phytother. Res., 21, 259-261.
Organisms: Electrophorus electricus
Substrates and products: alpha-naphthyl acetate + H2O -> 1-naphthol + acetate
Inhibitors (-): carvacrol (in vitro inhibition, compound of the essential oil of Thymus vulgaris); galanthamine; linalool (weak in vitro inhibition); the enzyme is not affected by ethanol concentrations up to 500 mM; thyme essential oil; thymohydroquinone (high in vitro inhibition, compound of the essential oil of Thymus vulgaris); Thymol (in vitro inhibition, compound of the essential oil of Thymus vulgaris); thymoquinone (in vitro inhibition, compound of the essential oil of Thymus vulgaris)
IC50: 0.00025 mM for galanthamine (pH 7.8, 37°C); 0.04 mM for thymohydroquinone (pH 7.8, 37°C); 0.063 mM for carvacrol (pH 7.8, 37°C); 0.14 mM for thymoquinone (pH 7.8, 37°C); 0.54 mM for thyme essential oil (pH 7.8, 37°C); 0.74 mM for Thymol (pH 7.8, 37°C)
pH optimum: 7.8 (assay at)
Temperature optimum: 37 °C (assay at)
Names used: AChE

Yamamoto, K.; Oguri, S.; Momonoki, Y.S. Characterization of trimeric acetylcholinesterase from a legume plant, Macroptilium atropurpureum Urb. (2008), Planta, 227, 809-822.
Organisms: Macroptilium atropurpureum
Protein: siratro
Natural substrates and products: acetylcholine chloride + H2O -> choline chloride + acetate
Substrates and products: acetylthiocholine chloride + H2O -> thiocholine chloride + acetate; propionylcholine chloride + H2O -> choline chloride + propionate; propionylthiocholine chloride + H2O -> thiocholine chloride + propionate
Inhibitors (-): acetylthiocholine (substrate inhibition); neostigmine bromide (weak inhibition); propionylthiocholine (substrate inhibition)
KM: 0.02 mM for propionylcholine chloride (pH 8.0, 30°C, native enzyme); 0.08 mM for acetylcholine chloride (pH 8.0, 30°C, native enzyme); 1.9 mM for acetylthiocholine chloride (pH 8.0, 30°C, native enzyme); 2 mM for propionylthiocholine chloride (pH 8.0, 30°C, native enzyme)
kcat: 0.2 s-1 for acetylthiocholine chloride (pH 8.0, 30°C, native enzyme); 0.5 s-1 for propionylthiocholine chloride (pH 8.0, 30°C, native enzyme); 1.2 s-1 for acetylcholine chloride (pH 8.0, 30°C, native enzyme); 1.2 s-1 for propionylcholine chloride (pH 8.0, 30°C, native enzyme)
Specific activity: 0.957 µmol/min/mg (purified native enzyme)
Source tissue: seedling
Post-translational modification: glycoprotein (the enzyme contains three potential N-glycosylation sites)
Subunits: trimer (3 * 41000-42000, SDS-PAGE, 3 * 40597.21, sequence calculation)
Molecular weight: 121000 Da (gel filtration)
pH optimum: 8 (assay at)
Temperature optimum: 30 °C (assay at)
pI: 6.16 (sequence calculation)
Cloning: DNA and amino acid sequence determnination and anaylsis, phylogenetic tree
Purification: native enzyme 134.8fold from seedlings by ammonium sulfate fractionation, gel filtration, dialysis, anion exchange chromatography, and again gel filtration to homogeneity
Names used: AChE

Oropesa, A.L.; Perez-Lopez, M.; Hernandez, D.; Garcia, J.P.; Fidalgo, L.E.; Lopez-Beceiro, A.; Soler, F. Acetylcholinesterase activity in seabirds affected by the Prestige oil spill on the Galician coast (NW Spain) (2007), Sci. Total Environ., 372, 532-538.
Organisms: Alca torda, Fratercula arctica, Uria aalge
Protein: razorbill [Alca torda]; Atlantic puffin [Fratercula arctica]; common guillemot [Uria aalge]
Natural substrates and products: acetylcholine + H2O -> choline + acetate [Uria aalge, Fratercula arctica, Alca torda]
Inhibitors (-): fuel oil (considering the complex composition of fuel oil, it is difficult to attribute the effects to specific substances) [Alca torda, Fratercula arctica, Uria aalge]
Specific activity: 0.325 µmol/min/mg (native enzyme from birds exposed to spilled fuel oil) [Uria aalge]; 0.389 µmol/min/mg (native enzyme) [Uria aalge]; 0.456 µmol/min/mg (native enzyme from birds exposed to spilled fuel oil) [Fratercula arctica]; 0.474 µmol/min/mg (native enzyme) [Fratercula arctica]; 0.504 µmol/min/mg (native enzyme from birds exposed to spilled fuel oil) [Alca torda]; 0.645 µmol/min/mg (native enzyme) [Alca torda]
Source tissue: brain [Uria aalge, Fratercula arctica, Alca torda]
Names used: AChE [Uria aalge, Fratercula arctica, Alca torda]

Kobayashi, H.; Suzuki, T.; Sakamoto, M.; Hashimoto, W.; Kashiwada, K.; Sato, I.; Akahori, F.; Satoh, T. Brain regional acetylcholinesterase activity and muscarinic acetylcholine receptors in rats after repeated administration of cholinesterase inhibitors and its withdrawal (2007), Toxicol. Appl. Pharmacol., 219, 151-161.
Organisms: Rattus norvegicus
Natural substrates and products: acetylcholine + H2O -> choline + acetate
Substrates and products: acetylcholine + H2O -> choline + acetate; acetylthiocholine + H2O -> thiocholine + acetate
Activators (+): propoxur
Inhibitors (-): AF-DX 384; dichlorvos in vivo inhibition in the brain, overview; no inhibition by oxotremorine, effects of inhibitors on muscarinic acetylcholine receptors, overview; pirenzepine; quinuclidinyl benzilate
Source tissue: brain; cerebral cortex; hippocampus; striatum
Temperature optimum: 25 assay at
Names used: AChE
Organism: male Wistar rats
Specific activity (µmol/min/mg): brain tissue-specific activity, overview
pH Optimum: 8 assay at

Senger, M.R.; Rosemberg, D.B.; Rico, E.P.; de Bem Arizi, M.; Dias, R.D.; Bogo, M.R.; Bonan, C.D. In vitro effect of zinc and cadmium on acetylcholinesterase and ectonucleotidase activities in zebrafish (Danio rerio) brain (2006), Toxicol. In Vitro, 20, 954-958.
Organisms: Danio rerio
Natural substrates and products: acetylthiocholine + H2O -> thiocholine + acetate
Inhibitors (-): no inhibition by Cd2+ and Zn2+ up to 1 mM of the brain enzyme
Source tissue: brain
pH optimum: 7.5 (assay at)
Temperature optimum: 25 °C (assay at)
Names used: AChE

Rico, E.P.; Rosemberg, D.B.; Dias, R.D.; Bogo, M.R.; Bonan, C.D. Ethanol alters acetylcholinesterase activity and gene expression in zebrafish brain (2007), Toxicol. Lett., 174, 25-30.
Organisms: Danio rerio
Protein: ache (Q9DDE3)
Substrates and products: acetylthiocholine + H2O -> thiocholine + acetate
Inhibitors (-): acetaldehyde; ethanol does not inhibit the enzyme activity, but decreases enzyme expression by over 80% at 1%, no inhibition by acetate
Source tissue: brain (expression analysis); central nervous system (expression analysis)
pH optimum: 7.4 (assay at)
Temperature optimum: 25 °C (assay at)
Names used: AChE

Eckert, S.; Eyer, P.; Worek, F. Reversible inhibition of acetylcholinesterase by carbamates or huperzine A increases residual activity of the enzyme upon soman challenge (2007), Toxicology, 233, 180-186.
Organisms: Homo sapiens
Substrates and products: acetylthiocholine + H2O -> thiocholine + acetate
Inhibitors (-): huperzine A (reversible inhibition); influence of pre-inhibition with reversible inhibitors on irreversible inhibition by other compounds, overview; paraoxon (irreversible inhibition); physostigmine (reversible inhibition); pyridostigmine (reversible inhibition); soman (inhibition with rapid aging of the inhibited enzyme, partial protection of the enzyme by reversible inhibition in case of soman exposure or of paraoxon inhibition, overview)
Source tissue: erythrocyte
Names used: AChE

Taylor, P.; Kovarik, Z.; Reiner, E.; Radic, Z. Acetylcholinesterase: converting a vulnerable target to a template for antidotes and detection of inhibitor exposure (2007), Toxicology, 233, 70-78.
Organisms: Mus musculus
Substrates and products: alkyl methylphosphonfluoridate + H2O -> ? (oxime-assisted catalysis of organophosphates by AChE, mechanism, reaction system, overview)
Inhibitors (-): methylorganophosphonates (the Sp-enantiomer is more reactive); organophosphate inhibitor binding and active site gorge structure, oveview, nucleophilic oximes, i.e. bis-quarternary oximes, aldoximes, and hydroxamates, act as reactivators of the inhibited enzyme and are of therapeutic use, overview
Variants: F295L (the mutant shows enhanced reactivation rate by the oximes HI-6 and 2-PAM compared to the wild-type enzyme); F295L/Y337A (the mutant shows 120fold enhanced reactivation rate by the oximes HI-6 and 2-PAM compared to the wild-type enzyme); F297I (the mutant shows enhanced reactivation rate by the oximes HI-6 and 2-PAM compared to the wild-type enzyme); Y337A (the mutant shows enhanced reactivation rate by the oximes HI-6 and 2-PAM compared to the wild-type enzyme); Y337A/F338A (the mutant shows enhanced reactivation rate by the oximes HI-6 and 2-PAM compared to the wild-type enzyme)
Subunits: primary and tertiary structure determination and anaylsis, the active site gorge forms asterically confined environment
Application: drug development (AChE, when conjugated with organophosphorous compounds, is employed as a template for socalled click-chemistry, freeze-frame synthesis of nucleophilic reactivating agents that could potentially prove useful in AChE reactivation at the target site as well as in catalytic scavenging of organophosphates in plasma, overview)
Names used: AChE

Zdrazilova, P.; Stepankova, S.; Komersova, A.; Vranova, M.; Komers, K.; Cegan, A. Kinetics of 13 new cholinesterase inhibitors (2006), Z. Naturforsch. C, 61, 611-617.
Organisms: Bos taurus, Electrophorus electricus
Natural substrates and products: acetylcholine + H2O -> choline + acetate [Bos taurus, Electrophorus electricus]
Substrates and products: acetylthiocholine + H2O -> thiocholine + acetate [Bos taurus, Electrophorus electricus]
Inhibitors (-): 2-chlorophenyl 1,2-dimethylhydrazinecarboxylate [Bos taurus, Electrophorus electricus]; 2-chlorophenyl 1-methylhydrazinecarboxylate [Bos taurus, Electrophorus electricus]; 3-chlorophenyl 1,2-dimethylhydrazinecarboxylate [Bos taurus, Electrophorus electricus]; 3-chlorophenyl 1-methylhydrazinecarboxylate [Bos taurus, Electrophorus electricus]; 3-N,N-diethylaminophenyl-N'-(1-alkyl) carbamates (inhibit quickly by carbamoylation) [Bos taurus, Electrophorus electricus]; 3-N,N-diethylaminophenyl-N'-(1-butyl) carbamate [Bos taurus, Electrophorus electricus]; 3-N,N-diethylaminophenyl-N'-(1-ethyl) carbamate [Bos taurus, Electrophorus electricus]; 3-N,N-diethylaminophenyl-N'-(1-hexyl) carbamate [Bos taurus, Electrophorus electricus]; 3-N,N-diethylaminophenyl-N'-(1-octyl) carbamate [Bos taurus, Electrophorus electricus]; 3-N,N-diethylaminophenyl-N'-(1-propyl) carbamate [Bos taurus, Electrophorus electricus]; 4-chlorophenyl 1,2-dimethylhydrazinecarboxylate [Bos taurus, Electrophorus electricus]; 4-chlorophenyl 1-methylhydrazinecarboxylate [Bos taurus, Electrophorus electricus]; some inhibitors fullfill the competitive inhibition model with irreversible reaction between enzyme and inhibitor, but e.g. not galantamin [Bos taurus, Electrophorus electricus]; phenyl 1,2-dimethylhydrazinecarboxylate [Bos taurus, Electrophorus electricus]; phenyl 1-methylhydrazinecarboxylate [Bos taurus, Electrophorus electricus]; rivastigmin [Bos taurus, Electrophorus electricus]; sevin [Bos taurus, Electrophorus electricus]
Ki: inhibition kinetics, value of carbamoylation inhibition [Bos taurus, Electrophorus electricus]
Specific activity: 3.5 µmol/min/mg [Bos taurus, Electrophorus electricus]
Source tissue: erythrocyte [Bos taurus, Electrophorus electricus]
pH optimum: 8 (assay at) [Bos taurus, Electrophorus electricus]
Temperature optimum: 25 °C (assay at) [Bos taurus, Electrophorus electricus]
Names used: AChE [Bos taurus, Electrophorus electricus]

Bosak, A.; Gazic, I.; Vinkovic, V.; Kovarik, Z. Amino acid residues involved in stereoselective inhibition of cholinesterases with bambuterol (2008), Arch. Biochem. Biophys., 471, 72-76.
Organisms: Mus musculus
Protein: Ache (P21836)
Substrates and products: acetylthiocholine + H2O -> acetate + thiocholine
Inhibitors (-): bambuterol (a specific and stereoselective inhibitor of butyrylcholinesterase, which is about 8000times faster inhibited than acetylcholinesterase. AChE wild-type enzyme, and mutants F297I/Y337A and F295L/F297I/Y337A show a deviation from linearity, either enzymes are inhibited by racemate or enantiomers, indicating the presence of reversible enzyme-inhibitor complex, overview)
Ki: inhibition kinetics, wild-type and mutant enzymes, overview
Variants: F295L/Y337A (site-directed mutagenesis, the mutant an altered inhibition rate with inhibitor bambuterol compared to the wild-type enzyme); F295L/Y337A (site-directed mutagenesis, the mutant shows a 13fold increased inhibition rate with inhibitor bambuterol compared to the wild-type enzyme); F296L/F297I/Y337A (site-directed mutagenesis, the mutant shows a 14fold decreased inhibition rate with inhibitor bambuterol compared to the wild-type enzyme); F297I/Y337A (site-directed mutagenesis, the mutant shows an altered inhibition rate with inhibitor bambuterol compared to the wild-type enzyme); Y124Q (site-directed mutagenesis, the mutant shows an altered inhibition rate with inhibitor bambuterol compared to the wild-type enzyme); Y337A (site-directed mutagenesis, the mutant shows an altered inhibition rate with inhibitor bambuterol compared to the wild-type enzyme); Y72N/Y124Q/Y337A (site-directed mutagenesis, the mutant shows an altered inhibition rate with inhibitor bambuterol compared to the wild-type enzyme)
pH optimum: 7.4 (assay at)
Temperature optimum: 25 °C (assay at)
Names used: AChE